Regulator: TIAL1 (TIA1 cytotoxic granule associated RNA binding protein like 1)
Species: Homo sapiens
Database: CollecTRI2
Regulator class: candidate transcription cofactor
Content: signed links from curated resources and from text mining of abstracts (ExTRI2); counts in brackets are statements of an increase or a decrease

Activated targets (10):
- CHEK2 (checkpoint kinase 2): ExTRI2; PMID 36543128
- FAS (Fas cell surface death receptor): ExTRI2; PMID 17135269, 20699271, 24066065
- IGKV4-1 (immunoglobulin kappa variable 4-1): ExTRI2; PMID 16890199
- MCL1 (MCL1 apoptosis regulator, BCL2 family member): ExTRI2; PMID 37474714
- NOS2 (nitric oxide synthase 2): ExTRI2; PMID 16191398
- PDE3B (phosphodiesterase 3B): ExTRI2; PMID 6111560
- PLOD2 (procollagen-lysine,2-oxoglutarate 5-dioxygenase 2): ExTRI2 (3 up, 0 down); PMID 19110540
- RIF1 (replication timing regulatory factor 1): ExTRI2; PMID 36543128
- SNCA (synuclein alpha): ExTRI2; PMID 29149290
- TPD52 (tumor protein D52): ExTRI2; PMID 28298474

Repressed targets (9):
- PF4 (platelet factor 4): ExTRI2, HTRI, TRRUST; PMID 9207209
- IL1B (interleukin 1 beta): ExTRI2; PMID 30327138
- CDK1 (cyclin dependent kinase 1): ExTRI2; PMID 30538118
- YAP1 (Yes1 associated transcriptional regulator): ExTRI2; PMID 33203680
- SCNN1A (sodium channel epithelial 1 subunit alpha): ExTRI2; PMID 30977984
- INS (insulin): ExTRI2 (1 up, 1 down); PMID 27699280
- BRCA1 (BRCA1 DNA repair associated): ExTRI2 (0 up, 2 down); PMID 25483082
- TIA1 (TIA1 cytotoxic granule associated RNA binding protein): ExTRI2 (1 up, 1 down); PMID 17488725, 11514562
- HIF1A (hypoxia inducible factor 1 subunit alpha): ExTRI2 (0 up, 3 down); PMID 20980400

Targets with no sign in the literature, given a positive sign by the database's default rules (8):
- ADRB2 (adrenoceptor beta 2): ExTRI2; PMID 15536087, 21369731
- CALCA (calcitonin related polypeptide alpha): ExTRI2; PMID 12917321, 17035636
- FGFR2 (fibroblast growth factor receptor 2): ExTRI2; PMID 20699271
- NF1 (neurofibromin 1): ExTRI2; PMID 19854948, 23227900
- OPA1 (OPA1 mitochondrial dynamin like GTPase): ExTRI2; PMID 28630277
- POTEF (POTE ankyrin domain family member F): ExTRI2; PMID 24766723
- SIRT1 (sirtuin 1): ExTRI2; PMID 24566137
- TNF (tumor necrosis factor): ExTRI2; PMID 9890998, 18438838
